Curated model of A. baumannii ATCC 19606 (BioModels MODEL2406250008): Chlorocyclohexane and chlorobenzene degradation; rn00625 Chloroalkane and chloroalkene degradation; rn01100 Metabolic pathways; rn01120 Microbial metabolism in diverse environments
Organism: Acinetobacter baumannii ATCC 19606 = CIP 70.34 = JCM 6841
1 reaction.

reaction | equation | compartment | EC | gene rule | PMID
Glycolate permease | External Glycolate [extracellular] ⇌ Glycolate [cytoplasm] | several | 3.8.1.2, 3.8.1.3 | - | -